Schematic representation of methionine metabolism via methionine cycle and transsulfuration pathway showing cysteine as a precursor of GSH and hydrogen sulfide (H2S)
The Effects of Cocaine on Different Redox Forms of Cysteine and Homocysteine, and on Labile, Reduced Sulfur in the Rat Plasma Following Active versus Passive Drug Injections. Danuta Kowalczyk-Pachel, et al. Neurotox Res. 2013;24(3):377-392. PMC3753498, F9

Schematic representation of methionine metabolism via methionine cycle and transsulfuration pathway showing cysteine as a precursor of GSH and hydrogen sulfide (H2S). Dietary Met is activated by conversion to S-adenosylmethionine (S-AdoMet also termed SAM) in an ATP-dependent reaction catalyzed by methionine adenosyltransferase (MAT). Then, in the transmethylation pathway S-AdoMet donates its methyl group to a large variety of acceptors (DNA, RNA, histones, phospholipids) through the action of different methyltransferases (MTs) yielding S-adenosylhomocysteine (S-AdoHcy also termed SAH) that is hydrolyzed to form Hcy and adenosine via a reversible reaction catalyzed by S-AdoHcy hydrolase. S-AdoHcy is a potent competitive inhibitor of methylation reactions, therefore, the fast removal of Hcy and adenosine is required to prevent accumulation of S-AdoHcy. Hence, Hcy is either re-methylated back to Met using the methyl group provided by 5-methyltetrahydrofolate or irreversibly converted into Cys via transsulfuration pathway. Re-methylation of Hcy is catalyzed by methionine synthase (MS) or by betaine Hcy methyltransferase (BHMT). The first of these enzymes which is expressed in all mammalian tissues requires normal level of folate and vitamin B12 while the second one is confined to the liver and kidney and requires the presence of betaine, a metabolite of choline. In hepatic cells in particular, dietary Cys acts in methionine-sparing capacity and promotes re-methylation of Hcy to Met. However, when the supply of Cys is insufficient, Hcy in the liver as well as in the brain astrocytes is channeled into the transsulfuration pathway (Vitvitsky et al. ; Lu ; Kandil et al. ; McBean ). Thus, in the reaction catalyzed by B6-dependent enzyme cystathionine β synthase (CBS), Hcy condenses with serine to form cystathionine which in the reaction mediated by cystathionine γ lyase (CSE termed also CTH) releases free Cys that is used for GSH synthesis. Two enzymes are involved in the latter reaction: γ-glutamate cysteine ligase (GCL) and glutathione synthase (GS). Abbreviations: BHMT betaine homocysteine methyltransferase, CBS cystathionine-β-synthase, CSE cystathionine-γ-lyase, GCL γ-glutamate cysteine ligase, Glu glutamate, Gly glycine, GS glutathione synthase, MAT methionine adenosyltransferase, MS methionine synthase, MT methyltransferase

Text mining of the figure suggests these Homo sapiens genes: CBS, BHMT, HLA-DRB1
